MetaCyc pathway class: Halogenated Aromatic Compound Biosynthesis

ModelSEED biochemistry holds 37 reactions in this class.

Broader classes: Aromatic Compound Biosynthesis

Pathways whose reactions all fall in this class (8):
- 4-hydroxybenzoate biosynthesis II (bacteria) (1 reactions)
- brominated pyrroles biosynthesis (7 reactions)
- polybrominated biphenyls and diphenyl ethers biosynthesis (9 reactions)
- polybrominated dihydroxylated diphenyl ethers biosynthesis (8 reactions)
- polybrominated phenols biosynthesis (4 reactions)
- pyoluteorin biosynthesis (7 reactions)
- spongiadioxin C biosynthesis (7 reactions)
- superpathway of polybrominated aromatic compound biosynthesis (20 reactions)